DFG10 (SGD:S000001311)
GO-CAM causal activity model. Organism: Saccharomyces cerevisiae S288C.

Annotated activities:
- DFG10 has 3-oxo-5-alpha-steroid 4-dehydrogenase activity [sequence similarity: PMID 20637498]
- DFG10 acts in dolichol-linked oligosaccharide biosynthetic process [mutant phenotype: PMID 20637498]
- DFG10 acts in pseudohyphal growth [mutant phenotype: PMID 9055077]
- DFG10 acts in dolichyl monophosphate biosynthetic process [mutant phenotype: PMID 20637498]
Other statements:
- DFG10 (located in endoplasmic reticulum) [high throughput direct assay: PMID 26928762]